O-succinyl-L-serine (cpd37606) in ModelSEED biochemistry

formula C7H10NO6, charge -1; SMILES [NH3+][C@@H](COC(=O)CCC(=O)[O-])C(=O)[O-]; InChIKey ZAHSBRLHJRVFAU-BYPYZUCNSA-M

Synonyms: 4-[(2S)-2-amino-2-carboxyethoxy]-4-oxobutanoate; 4-[(2S)-2-azaniumyl-2-carboxylatoethoxy]-4-oxobutanoate

MetaCyc CPD-21990; ChEBI 136856

Formed in:
- L-Serine + Succinyl-CoA <=> CoA + O-succinyl-L-serine (rxn53365)
Consumed in:
- H2S + O-succinyl-L-serine => Succinate + L-Cysteine (rxn53574)